Reaction: 4-carboxy-2-hydroxy-cis,cis-muconate (MNXM1054) + 2 H(+) (MNXM1) + NADPH (MNXM738702) = 4-Carboxy-2-hydroxymuconate semialdehyde (MNXM1368705) + NADP(+) (MNXM5) + H2O (WATER)
Mass and charge balanced.
Compounds:
- 4-carboxy-2-hydroxy-cis,cis-muconate (MNXM1054; chebi:58142), C7H3O7, charge -3, SMILES O=C([O-])/C=C(\C=C(\O)C(=O)[O-])C(=O)[O-]
- H(+) (MNXM1; mnx:PROTON), H, charge 1, SMILES [H+]
- NADPH (MNXM738702; chebi:57783), C21H26N7O17P3, charge -4, SMILES NC(=O)C1=CN([C@@H]2O[C@H](COP(=O)([O-])OP(=O)([O-])OC[C@H]3O[C@@H](N4C=NC5=C4N=CN=C5N)[C@H](OP(=O)([O-])[O-])[C@@H]3O)[C@@H](O)[C@H]2O)C=CC1
- 4-Carboxy-2-hydroxymuconate semialdehyde (MNXM1368705; seedM:cpd02734), C7H4O6, charge -2, SMILES O=CCC(=CC(=O)C(=O)[O-])C(=O)[O-]
- NADP(+) (MNXM5; chebi:58349), C21H25N7O17P3, charge -3, SMILES NC(=O)C1=CC=C[N+]([C@@H]2O[C@H](COP(=O)([O-])OP(=O)([O-])OC[C@H]3O[C@@H](N4C=NC5=C4N=CN=C5N)[C@H](OP(=O)([O-])[O-])[C@@H]3O)[C@@H](O)[C@H]2O)=C1
- H2O (WATER; mnx:WATER), H2O, charge 0, SMILES [H]O[H]

The same reaction in each source database:
- ModelSEED: H2O + NADP + 4-Carboxy-2-hydroxymuconate semialdehyde = NADPH + 2 H+ + 4-Carboxy-2-hydroxy-cis,cis-muconate

Names: 4-carboxy-2-hydroxy-cis,cis-muconate-6-semialdehyde:NADP+ 6-oxidoreductase; 4-Carboxy-2-hydroxy-cis,cis-muconate-6-semialdehyde:NADP+; 6-oxidoreductase; R04453; 2-hydroxy-4-carboxymuconate semialdehyde hemiacetal dehydrogenase
EC numbers: 1.1.1.312 (2-hydroxy-4-carboxymuconate semialdehyde hemiacetal dehydrogenase); 1.2.1.45 (Transferred entry: 1.1.1.312)
Source identifiers: ModelSEED rxn03078
MetaNetX MNXR195764
